Escherichia coli serotype O:2 O antigen biosynthesis (MetaCyc pathway; reactions matched in BKMS-react)

1. UDP-N-acetyl-alpha-D-glucosamine + ditrans,octacis-undecaprenyl phosphate = UMP + N-acetyl-alpha-D-glucosaminyl-diphospho-ditrans,octacis-undecaprenol
   enzyme: UDP-N-acetylglucosamine-undecaprenyl-phosphate N-acetylglucosaminephosphotransferase (EC 2.7.8.33) [Escherichia coli K-12 wecA; Bacillus subtilis subsp. subtilis str. 168 tagO]
   note: natural substrates
   ids: KEGG R08856; MetaCyc GLCNACPTRANS-RXN; BRENDA BR49478
2. dTDP-beta-L-rhamnose + alpha-D-GlcNAc-PP-Und = beta-L-Rha-(1rarr4)-alpha-D-GlcNAc-PP-Und + dTDP + H+
   enzyme:  (EC 2.4.1)
   note: natural substrates
   ids: MetaCyc RXN-21869
3. dTDP-beta-L-rhamnose + beta-L-Rha-(1rarr4)-alpha-D-GlcNAc-PP-Und = alpha-L-Rha-(1rarr3)-beta-L-Rha-(1rarr4)-alpha-D-GlcNAc-PP-Und + dTDP + H+
   enzyme:  (EC 2.4.1)
   note: natural substrates
   ids: MetaCyc RXN-22288
4. dTDP-beta-L-rhamnose + alpha-L-Rha-(1rarr3)-beta-L-Rha-(1rarr4)-alpha-D-GlcNAc-PP-Und = alpha-L-Rha-(1rarr2)-alpha-L-Rha-(1rarr3)-beta-L-Rha-(1rarr4)-alpha-D-GlcNAc-PP-Und + dTDP + H+
   enzyme:  (EC 2.4.1)
   note: natural substrates
   ids: MetaCyc RXN-22289
5. dTDP-3-acetamido-3-deoxy-alpha-D-fucose + alpha-L-Rha-(1rarr2)-alpha-L-Rha-(1rarr3)-beta-L-Rha-(1rarr4)-alpha-D-GlcNAc-PP-Und = dTDP + alpha-D-Fuc3NAc-(1rarr2)-alpha-L-Rha-(1rarr2)-alpha-L-Rha-(1rarr3)-beta-L-Rha-(1rarr4)-alpha-D-GlcNAc-PP-Und + H+
   enzyme:  (EC 2.4.1)
   note: natural substrates
   ids: MetaCyc RXN-22290
6. alpha-D-Fuc3NAc-(1rarr2)-alpha-L-Rha-(1rarr2)-alpha-L-Rha-(1rarr3)-beta-L-Rha-(1rarr4)-alpha-D-GlcNAc-PP-Und + H+ = alpha-D-Fuc3NAc-(1rarr2)-alpha-L-Rha-(1rarr2)-alpha-L-Rha-(1rarr3)-beta-L-Rha-(1rarr4)-alpha-D-GlcNAc-PP-Und + H+
   enzyme: no enzyme assigned
   note: natural substrates
   ids: MetaCyc RXN-22291
7. alpha-D-Fuc3NAc-(1rarr2)-alpha-L-Rha-(1rarr2)-alpha-L-Rha-(1rarr3)-beta-L-Rha-(1rarr4)-alpha-D-GlcNAc-PP-Und = Escherichia coli serotype O:2 O antigen + di-trans,octa-cis-undecaprenyl diphosphate + H+
   enzyme:  (EC 2.4.99)
   note: natural substrates, protein
   ids: MetaCyc RXN-22292
Gene names in square brackets are Swiss-Prot proteins with that EC number.